fadD30 (Probable long-chain-fatty-acid--AMP ligase FadD30, P9WQ57), Mycobacterium tuberculosis H37Rv
============================================================

Lipid metabolism enzyme curated in SwissLipids (SLP:000000987). Curated reactions: 1.

- H+ + dodecanoate + ATP => dodecanoyl-AMP + diphosphate [RHEA:43713]